Pathway figure: Wnt signaling pathway in cancer stem cells (CSCs)
Paper: Wnt signaling pathways in biology and disease: mechanisms and therapeutic advances. Chen Xue, et al. Signal Transduct Target Ther. 2025;10(NA). PMC11968978, F5
Text mining of the figure suggests these Homo sapiens genes: ROR2, ROR1, RYK, ZNF3, RNF43, LRP5, LRP6, PMP22, TRAP1, CD44, LRP4, HOXA5, EZH2, LGR5, CTNNB1, RSPO2, BCL2

Caption: Wnt signaling pathway in cancer stem cells (CSCs). a Common CSC marker. b Primary causes of CSCs’ high drug resistance. c Potential role of the Wnt signaling pathway in CSC across various tumors. ROR1/2 receptor tyrosine kinase-like orphan receptor 1 and 2, RYK tyrosine kinases, ZNF3 zinc fingers 3, RNF43 RING finger protein 43, LRP lipoprotein receptor-related protein, LGR5 leucine-rich repeat-containing G protein-coupled receptor 5, EGCG epigallocatechin-3-gallate, CSC cancer stem cell, RSPO R-spondin. Image created with BioRender (https://biorender.com/)
